Pathway figure: Compound–medicine network
Paper: Feifukang ameliorates pulmonary fibrosis by inhibiting JAK-STAT signaling pathway. Hongbo Li, et al. BMC Complement Altern Med. 2018;18:234. PMC6085667, F4

Caption: Compound–medicine network. Yellow circular nodes represent the effective chemical compounds from eight herbs in FFK. Rectangle nodes indicate the following herbs: Astragalus membranaceus (Ast), Codonopsis pilosula (Cod), Ophiopogon japonicus (Oph), Schisandra chinensis (Schi), Panax notoginseng (PN), Bulbus fritillariae thunbergii (BFT), Rhizoma anemarrhenae (RhA), and Glycyrrhiza uralensis (GIU)
